# Fluprednisolone (USAN/INN)
KEGG drug D04227
Also called: Alphadrol (TN)

Properties
  Formula: C21H27FO5
  Exact mass: 378.1843
  Mol weight: 378.43

Efficacy
  Anti-inflammatory, Glucocorticoid receptor agonist

Targets
  NR3C1 (GR)

Pathways of the targets
  Neuroactive ligand-receptor interaction (hsa04080)

Classification
  Target-based classification of drugs > Nuclear receptors > Estrogen like receptors > 3-Ketosteroid receptor > NR3C1 (GR)

Comment
  Same as: C14618
  Chemical structure group: DG02888

Cross-references
  CAS: 53-34-9
  PubChem: 47206173
  ChEBI: 34474
  LigandBox: D04227
  J-GLOBAL: J4.143B
